Curated chemical-gene interactions, Comparative Toxicogenomics Database
Organism: Uraba lugens

Effects on cell and tissue processes:
- [the compound results in increased sensory perception of chemical stimulus] which results in increased positive regulation of neuronal action potential, in Sensilla, Olfactory Receptor Neurons (PMID 25937382)
- the compound results in increased sensory perception of chemical stimulus, in Sensilla, Olfactory Receptor Neurons (PMID 25937382)

Compound: benzyl acetate (MeSH C046412)
